Proteasomal Pup-dependent pathway in Thermomonospora curvata (strain ATCC 19995 / DSM 43183 / JCM 3096 / KCTC 9072 / NBRC 15933 / NCIMB 10081 / Henssen B9)

Class: Protein degradation

Member: Proteasome-associated ATPase, gene arc (Tcur_2307), UniProt D1A2S5
  Function: ATPase which is responsible for recognizing, binding, unfolding and translocation of pupylated proteins into the bacterial 20S proteasome core particle. May be essential for opening the gate of the 20S proteasome via an interaction with its C-terminus, thereby allowing substrate entry and access to the site of proteolysis. Thus, the C-termini of the proteasomal ATPase may function like a 'key in a lock' to induce gate opening and therefore regulate proteolysis.
  Evidence for the pathway: by sequence model
Member: Pup--protein ligase, gene pafA (Tcur_2313), UniProt D1A2T1, EC 6.3.1.19
  ATP + [prokaryotic ubiquitin-like protein]-L-glutamate + [protein]-L-lysine = ADP + phosphate + N(6)-([prokaryotic ubiquitin-like protein]-gamma-L-glutamyl)-[protein]-L-lysine.
  Evidence for the pathway: by sequence model
Member: Proteasome subunit alpha, gene prcA (Tcur_2312), UniProt D1A2T0
  Regulation: The formation of the proteasomal ATPase ARC-20S proteasome complex, likely via the docking of the C-termini of ARC into the intersubunit pockets in the alpha-rings, may trigger opening of the gate for substrate entry. Interconversion between the open-gate and close-gate conformations leads to a dynamic regulation of the 20S proteasome proteolysis activity.
  Location: Cytoplasm
  Function: Component of the proteasome core, a large protease complex with broad specificity involved in protein degradation.
  Evidence for the pathway: by sequence model
Member: Proteasome subunit beta 1, gene prcB1 (Tcur_2311), UniProt D1A2S9, EC 3.4.25.1
  Cleavage of peptide bonds with very broad specificity.
  Regulation: The formation of the proteasomal ATPase ARC-20S proteasome complex, likely via the docking of the C-termini of ARC into the intersubunit pockets in the alpha-rings, may trigger opening of the gate for substrate entry. Interconversion between the open-gate and close-gate conformations leads to a dynamic regulation of the 20S proteasome proteolysis activity.
  Location: Cytoplasm
  Evidence for the pathway: by sequence model
Member: Proteasome subunit beta 2, gene prcB2 (Tcur_2442), UniProt D1A3V2, EC 3.4.25.1
  Cleavage of peptide bonds with very broad specificity.
  Regulation: The formation of the proteasomal ATPase ARC-20S proteasome complex, likely via the docking of the C-termini of ARC into the intersubunit pockets in the alpha-rings, may trigger opening of the gate for substrate entry. Interconversion between the open-gate and close-gate conformations leads to a dynamic regulation of the 20S proteasome proteolysis activity.
  Location: Cytoplasm
  Function: Component of the proteasome core, a large protease complex with broad specificity involved in protein degradation.
  Evidence for the pathway: by sequence model
